# probable transcriptional regulator (PA4174)

Organism: Pseudomonas aeruginosa PAO1
Location: Cytoplasmic
General function: regulation of transcription, DNA-templated
Specific function: sequence-specific DNA binding transcription factor activity

## Gene Ontology
Function: sequence-specific DNA binding transcription factor activity
Process: regulation of transcription, DNA-templated